Cox5a (MGI:MGI:88474)
Organism: Mus musculus
Type: Gene Ontology causal activity model

Other statements:
- Cox5a (located in mitochondrial inner membrane) [high throughput direct assay: PMID 12865426]
- Cox5a (located in mitochondrion (part of brain)) [direct assay: PMID 19837698]
- Cox5a (located in mitochondrion (part of brain)) [high throughput direct assay: PMID 14651853]
- Cox5a (located in mitochondrion (part of heart)) [high throughput direct assay: PMID 14651853]
- Cox5a (located in mitochondrion (part of liver)) [direct assay: PMID 19837698]
- Cox5a (located in mitochondrion (part of liver)) [high throughput direct assay: PMID 14651853]
- Cox5a (located in mitochondrion (part of metanephros)) [high throughput direct assay: PMID 14651853]
- Cox5a (located in mitochondrion) [direct assay: PMID 22792342]